# Rasgrf1 (RAS protein-specific guanine nucleotide-releasing factor 1)

Organism: Rattus norvegicus
Source: PhosphoSitePlus regulatory sites

Modified sites with a known effect (8):
- S71 phosphorylation: GLYLLEGsICKRMPS | domain PH | function: protein degradation | PMID 21382555
- S575 phosphorylation: QEKAAWTsDIIQCVD | domain PH | function: protein degradation | PMID 21382555
- S611 phosphorylation: QMIKSDAsLYCDDVD | function: protein degradation | PMID 21382555
- S731 phosphorylation: PLAIGTSsPVRRRKL | domain RasGEF_N | function: protein degradation | note: causes nuclear disorganization in CHO cells | PMID 16921254
- S760 phosphorylation: LASLGCPsDGYTNIH | function: protein degradation | PMID 21382555
- S781 phosphorylation: GKTTLDTsKLCVASS | function: protein degradation | PMID 21382555
- S854 phosphorylation: FPLFNYNsGIMMTCR | function: protein degradation | PMID 21382555
- S898 phosphorylation: KEIYRRMsLANTGYS | function: activity, induced; intracellular localization | process: cytoskeletal reorganization; cell growth, altered | PMID 12538592

Protein type: GEF; GEF, Ras
UniProt: P28818
